NEW1 (SGD:S000006147)
Organism: Saccharomyces cerevisiae S288C
Type: Gene Ontology causal activity model

Annotated activities:
- NEW1 has mRNA binding [PMID 23222640]
- NEW1 acts in regulation of translational termination [PMID 31299085]
- NEW1 acts in negative regluation of nuclear-transribed mRNA catabolic process, no-go decay [PMID 41607283]
- NEW1 acts in ribosomal small subunit biogenesis [PMID 19806183]
- NEW1 has ribosome binding [PMID 31299085]
- NEW1 has small ribosomal subunit rRNA binding [PMID 41607283]
- NEW1 has tRNA binding [PMID 41607283]
- NEW1 has translation termination factor activity [PMID 31299085]
Other statements:
- NEW1 (located in cytoplasm) [PMID 14562095]
- NEW1 (located in cytoplasm) [PMID 23222640]
- NEW1 (located in mitochondrion) [PMID 14576278]
- NEW1 (located in mitochondrion) [PMID 16823961]